Cerebral malaria induced by plasmodium falciparum: clinical features, pathogenesis, diagnosis, and treatment
Cerebral malaria induced by plasmodium falciparum: clinical features, pathogenesis, diagnosis, and treatment. Xiaonan Song, et al. Front Cell Infect Microbiol. 2022;12:939532. PMC9359465, F2

Molecular mechanisms of blood–brain barrier dysfunction. The binding of P. falciparum erythrocyte membrane protein-1 (PfEMP-1) to the receptors on the ECs, including ICAM-1, VCAM-1, and EPCR, may trigger multiple signaling pathways in ECs, leading to the change to cytoskeleton-associated proteins, ultimately resulting in the disruption of the BBB. Meanwhile, signaling pathways triggered by PfEMP1 lead to activation and injury of astrocytes, microglia, neurons, and perivascular macrophages and initiate the process of neuropathological injury. The binding of PfEMP1 to EPCR fosters the activation of tissue factors Va and VIIIa, thereby disrupting the anticoagulant pathway. Activation of these tissue factors results in thrombin generation, leading to fibrin deposition. Microglia also disrupt the BBB by producing TNF and IL-1β. Astrocytes retract their end feet from ECs, resulting in reduced vascular wrapping. Angiopoietin-2 produced by ECs also leads to reduced vascular wrapping by inducing pericyte dysfunction. The iRBCs stimulate leukocytes to release inflammatory cytokines (TNF-α, IL-1α, IL-1β) by releasing parasitic toxins. These cytokines disrupt BBB integrity by altering tight junctions and activating ECs to release chemokines (CCL2, CCL4, CXCL4, CXCL8, and CXCL10), which promote leukocyte accumulation, including CD4+ T cells and CD8+ T cells. Infiltrated leukocytes induce EC apoptosis through granzyme B and perforin-mediated cytotoxicity. Granzyme B and perforin directly induce neuronal cell death. Adhesion of iRBCs, leukocytes, and platelets to ECs also causes EC damage and irreversible changes. Due to the increased permeability of the BBB, cytokines, chemokines, immune cells, and plasma factors flood into the brain parenchyma and activate neurons and astrocytes, resulting in nerve injury and neurological sequelae. Kynurenic acid produced by macrophages and ECs during tryptophan metabolism is further converted into cytotoxic quinoline, which plays a vital role in stromal cells and microglia. These molecules induce the disruption of the BBB.

Automatic matches of the figure's words to Homo sapiens gene names (unchecked): ICAM1, VCAM1, RHO, RAC1, TNF, CD4
